# hsp104

Organism: Schizosaccharomyces pombe
Source: Gene Ontology annotations (PomBase)

Targets (1):
- dcr1 (SPCC188.13c), dicer: target of ATP-dependent protein disaggregase activity, experiment, during or as part of protein refolding, PMID 25543137

Regulator gene: SPBC16D10.08c, heat shock protein Hsp104
